L-cysteine(out) + ATP + H2O = L-cysteine(in) + ADP + phosphate + H(+)
Rhea reaction RHEA:32795

Left side:
- L-cysteine [L-cysteine zwitterion] (outside): CHEBI:35235; formula C3H7NO2S, charge 0; SMILES [NH3+][C@@H](CS)C(=O)[O-]
- ATP [ATP(4−)]: CHEBI:30616; formula C10H12N5O13P3, charge -4; SMILES Nc1ncnc2c1ncn2[C@@H]1O[C@H](COP(=O)([O-])OP(=O)([O-])OP(=O)([O-])[O-])[C@@H](O)[C@H]1O
- H2O [water]: CHEBI:15377; formula H2O, charge 0; SMILES O
Right side:
- L-cysteine [L-cysteine zwitterion] (inside): CHEBI:35235; formula C3H7NO2S, charge 0; SMILES [NH3+][C@@H](CS)C(=O)[O-]
- ADP [ADP(3−)]: CHEBI:456216; formula C10H12N5O10P2, charge -3; SMILES Nc1ncnc2c1ncn2[C@@H]1O[C@H](COP(=O)([O-])OP(=O)([O-])[O-])[C@@H](O)[C@H]1O
- phosphate [hydrogenphosphate]: CHEBI:43474; formula HO4P, charge -2; SMILES O=P([O-])([O-])O
- H(+) [hydron]: CHEBI:15378; formula H, charge 1; SMILES [H+]
Reaction SMILES (left to right): [NH3+][C@@H](CS)C(=O)[O-].NC1=NC=NC2=C1N=CN2[C@@H]1O[C@H](COP(=O)([O-])OP(=O)([O-])OP(=O)([O-])[O-])[C@@H](O)[C@H]1O.[H]O[H]>>[NH3+][C@@H](CS)C(=O)[O-].NC1=NC=NC2=C1N=CN2[C@@H]1O[C@H](COP(=O)([O-])OP(=O)([O-])[O-])[C@@H](O)[C@H]1O.O=P([O-])([O-])O.[H+]
Status: approved, transport across a membrane, chemically balanced.
Cross-references: EcoCyc RXN0-3; MetaCyc RXN0-3

Literature: PMID:25139244, PMID:12393891
